Target: HLA-E
Organism: Homo sapiens
Identifier: P13747
Protein name: HLA class I histocompatibility antigen, alpha chain E

Regulation collected from pathway and interaction resources:
- B2M (Beta-2-microglobulin) activates HLA-E [DIP, HINT, HPRD, Lit-BM-17, SPIKE, Wang; PMID 9660937, 10064069, 12411439, 15821084, 16474394, 18332182, 18339401, 18448674, 28972140, 30087334, 35108401, 35347236, 35705051, 38691588, 9605335, 16189514]
- KLRD1 (Natural killer cells antigen CD94) acts on HLA-E [HINT, HPRD, Ramilowski2015, SPIKE; PMID 18083576, 18332182, 18448674, 9886400, 14734748, 9486650, 9815261, 16189514]
- MYC (Myc proto-oncogene protein) inhibits HLA-E [SPIKE; PMID 17093053]
- Signalling regulators without a cited paper, each activates HLA-E: CIITA, FGFR1, HMBS, IFNA1, IFNG, IFNL1, RUNX1, STEAP1 [Wang]
- RFX1 (MHC class II regulatory factor RFX1) induces transcription of HLA-E [ExTRI, NTNU.Curated; PMID 10779326, 11258423, 12618906, 15461447, 16166641, 16730065, 8051086, 9118943, 9401005, 9806546]
- RFX5 (DNA-binding protein RFX5) induces transcription of HLA-E [ENCODE-proximal, ExTRI, HTRI, HTRIdb, NTNU.Curated, DoRothEA confidence D; PMID 10779326, 11258423, 12618906, 12697811, 14678199, 17611194, 8717517, 9401005, 9806546]
- RFXANK (DNA-binding protein RFXANK) induces transcription of HLA-E [ExTRI, NTNU.Curated; PMID 10779326, 11258423, 12215433, 12618906, 16166641, 16236793, 7935401, 9806546]
- RFXAP (Regulatory factor X-associated protein) induces transcription of HLA-E [ExTRI, NTNU.Curated; PMID 10779326, 11258423, 12618906, 9118943, 9806546]
- STAT1 (Signal transducer and activator of transcription 1-alpha/beta) induces transcription of HLA-E [ARACNe-GTEx, DoRothEA-A, ENCODE-proximal, ExTRI, HTRI, HTRIdb, PAZAR, TRRUST, DoRothEA confidence A; PMID 11137213, 17579067, 19122651, 8702722, 9858567]
- NFYA (Nuclear transcription factor Y subunit alpha) induces transcription of HLA-E [NTNU.Curated; PMID 10779326, 16730065, 8051086]
- PPARG (Peroxisome proliferator-activated receptor gamma) induces transcription of HLA-E [ExTRI, NTNU.Curated; PMID 11861426, 17611194, 19358337]
- CREB1 (Cyclic AMP-responsive element-binding protein 1) induces transcription of HLA-E [NTNU.Curated; PMID 15461447, 16730065]
- FOXP3 (Forkhead box protein P3) induces transcription of HLA-E [ExTRI, HTRIdb, NTNU.Curated; PMID 24523508, 20554955]
- MYC (Myc proto-oncogene protein) induces transcription of HLA-E [ExTRI, SIGNOR, TRRUST, DoRothEA confidence D; PMID 17637797, 8206526]
- MYCN (N-myc proto-oncogene protein) induces transcription of HLA-E [ExTRI, NTNU.Curated, TRRUST, DoRothEA confidence D; PMID 8428579, 8895520]
- AR (Androgen receptor) regulates transcription of HLA-E [DoRothEA-reviews, DoRothEA confidence A; PMID 17721441]
- CIITA (MHC class II transactivator) induces transcription of HLA-E [SIGNOR; PMID 11137213]
- GATA1 (Erythroid transcription factor) induces transcription of HLA-E [ExTRI, GEREDB, NTNU.Curated; PMID 15226423]
- HIVEP2 (Transcription factor HIVEP2) induces transcription of HLA-E [TRRUST, DoRothEA confidence D; PMID 1409593]
- PPARA (Peroxisome proliferator-activated receptor alpha) induces transcription of HLA-E [ExTRI, NTNU.Curated; PMID 11861426]
- Small molecules without a cited paper, each acts on HLA-E: 126941 [CancerDrugsDB]
- Binding partners, no direction known: CALR [BioGRID, DIP; PMID 9427624]; HLA-E [HINT, HPRD; PMID 12411439, 18332182, 18339401, 18448674, 28972140, 30087334, 35347236, 35705051, 9605335, 9660937]; HLA-F [HINT, IntAct; PMID 20483783, 33961781]; PPP1R16A [HPRD, SPIKE; PMID 16169070, 17145710]

Intercellular roles and location: adhesion, cell adhesion, cell surface, cell surface ligand, extracellular, intracellular, ligand, plasma membrane, plasma membrane transmembrane, receptor, secreted, transmembrane